Complex: Intraflagellar transport complex B peripheral subcomplex
Organism: Mammalia
Source: CORUM 5.0

Subunits:
Cluap1
IFT172
IFT20
IFT57
IFT80
TRAF3IP1